Functional display of OrfB-ER gene and OrfC-ER gene in fatty acid synthesis and central carbon metabolic regulation related to fatty acid biosynthesis when triclosan was added in S
Functions of Enyolreductase (ER) Domains of PKS Cluster in Lipid Synthesis and Enhancement of PUFAs Accumulation in Schizochytrium limacinum SR21 Using Triclosan as a Regulator of ER. Xueping Ling, et al. Microorganisms. 2020 Feb;8(2):300. PMC7074904, Figure 8

Functional display of OrfB-ER gene and OrfC-ER gene in fatty acid synthesis and central carbon metabolic regulation related to fatty acid biosynthesis when triclosan was added in S. limacinum. Red arrow means promoted; blue arrow means suppressed. Blue dashed box indicates that metabolic pathways are suppressed. Red oval box indicates enzyme activity increased. G6PDH: Glucose-6-phosphate dehydrogenase; ACC: Acetyl-CoA carboxylase; OrfB-ER: ER located on OrfB subunit; OrfC-ER: ER located on OrfC subunit; KS: Ketoacylsynthase; KR: β-ketoreductase; D/I: Dehydratase/Isomerase. OAA: oxaloacetic acid; a-KG: α-Ketoglutaric acid. MVA pathway: Mevalonate pathway; EMP: Glycolytic pathway. HMP: Hexose monophosphate pathway.
